Regulon: GmuR regulon
Species: Listeria monocytogenes EGD-e
Database: RegPrecise 3
Biological process: Glucomannan utilization
Regulator family: GntR/Others
Regulator locus tag: lmo0575, lmo0902
Regulog: GmuR - Listeriaceae
Regulator type: Transcription factor
Size: 5 genes in 4 operons
Method: comparative genomics reconstruction; positions are relative to the first gene's start codon

Regulated operons:
Operon gmuD-gmuR2
  Site: ATAAGTTTATACTTTT at -63 (score 4.8)
  gmuD (lmo0574): Mannoside-phospho-beta-d-glucosidase
  gmuR2 (lmo0575): Transcriptional regulator for glucomannan utilization, GntR family
Operon manA
  Site: ATTAGTATATACTTTT at -62 (score 4.8)
  manA (lmo2110): Mannose-6-phosphate isomerase (EC 5.3.1.8)
Operon gmuR1
  Site: AAATGGCTAGACATTT at -42 (score 5.6)
  gmuR1 (lmo0902): Transcriptional regulator for glucomannan utilization, GntR family
Operon gmuC
  Site: AAAAGACTAGACATTT at -89 (score 5.8)
  gmuC (lmo0901): Glucomannan-related PTS system, IIC component (EC 2.7.1.69)
